Glutathione metabolism in Corynebacterium striatum
Subsystem of iCstrKCNa01FB23 (BioModels MODEL2304270005), a genome-scale metabolic model of Corynebacterium striatum. It holds 4 reactions and 5 genes.

1. Alanyl aminopeptidase (cys-gly), EC 3.4.13.18
   Cys-Gly + H2O → L-Cysteine + Glycine  (cytosol)
   Genes: WP_086890854 or WP_086892373

2. Phosphogluconate dehydrogenase, EC 1.1.1.44
   6-Phospho-D-gluconate + NADP+ → CO2 + NADPH + D-Ribulose 5-phosphate  (cytosol)
   Genes: WP_086891372

3. Isocitrate dehydrogenase (NADP), EC 1.1.1.42
   Isocitrate + NADP+ ⇌ 2-Oxoglutarate + CO2 + NADPH  (cytosol)
   Genes: WP_086891984

4. Spermidine synthase, EC 2.5.1.16
   S-Adenosylmethioninamine + Putrescine → 5-Methylthioadenosine + H+ + Spermidine  (cytosol)
   Genes: WP_086890336

Genes: WP_086890854, WP_086892373, WP_086891372, WP_086891984, WP_086890336